CAPZA3: pathway-derived functional interactions
Reactome functional interaction network. Organism: Homo sapiens.

- CAPZA3 acts on [activation] AR, FKBP4, HSP90AA1, HSP90AB1, NR3C1, NR3C2, PGR, PTGES3.
- CAPZA3 is acted on by [activation] RAB18, RAB3GAP1, RAB3GAP2.
- CAPZA3 is functionally linked, without direction, to [same complex, shared input] ACTR10, ACTR1A, ANK1, ANK2, ANK3, ARCN1, BET1, BICD1, CAPZB, CD55, CD59, CENPE, COPA, COPB1, COPB2, COPE, COPG1, COPG2, COPZ1, COPZ2, DCTN1, DCTN2, DCTN3, DCTN4, DCTN5, DCTN6, DYNC1H1, DYNC1I1, DYNC1I2, DYNC1LI1, DYNC1LI2, DYNLL1, DYNLL2, FOLR1, GALNT1, GALNT2, INS, KDELR1, KIF11, KIF15, KIF18A, KIF22, KIF23, KIF26A, KIF2A, KIF2B, KIF2C, KIF3A, KIF3B, KIF3C, KIF4A, KIF4B, KIF5A, KIFAP3, KLC1, KLC2, RAB1B, RAB6A, RACGAP1, SPTA1, SPTAN1, SPTB, SPTBN1, SPTBN2, SPTBN4, SPTBN5, TMED10, TMED2, TMED3, TMED7, TMED9, USO1, YKT6.
- CAPZA3 is functionally linked, without direction, to [same complex] PAFAH1B1.
- CAPZA3 is functionally linked, without direction, to [shared input] ACTR1B, CAPZA1, CAPZA2, COG1, COG2, COG3, COG4, COG5, COG6, COG7, COG8, GOLGA2, GOLGB1, GORASP1, HLA-DPA1, HLA-DPB1, HLA-DQA1, HLA-DQA2, HLA-DQB1, HLA-DQB2, HLA-DRA, HLA-DRB1, HLA-DRB3, HLA-DRB4, HLA-DRB5, OSBPL1A, RAB7A, RILP, TMEM115.